Protein complexes predicted from mass spectrometry experiments, hu.MAP 3.0, confidence level 6 of 6 (1 is the highest)
Organism: Homo sapiens
Each line gives the genes, then the name.

SEC24D, SRA1 -> Complex 12641.1
CBFA2T2, CBFA2T3, RUNX1T1, PRDM14, PRDM12, PRDM6 -> Complex 12642.1
STAM, TGM7 -> Complex 12643.1
FKTN, SLIT3, PRSS23, HOXC6, CCL3, VCAN, MYOM2, EMX1, SEMA3F, ENPP2, NDNF, ADAMTS17, ADAMTS15, C1QTNF7, HS3ST3B1 -> Complex 12644.1
MCCD1, OXLD1, PDSS2, FMC1 -> Complex 12645.1
CYP2B6, DDI2, CPXCR1, ZDHHC1, NRIP3 -> Complex 12646.1
GPANK1, POU4F3, HDGFL3 -> Complex 12647.1
ZNF320, ZNF316, ZNF724, ZNF324, ZNF708, ZNF136, ZNF92, OVGP1, ZNF460, ZNF273, ZNF765, ZNF100, UBALD2, ZNF480, ZNF669, GJD4, ZNF714, SMARCAD1, ZNF430, TRIM39, SLC2A9, RBAK, ZNF223, TRIM33 -> Complex 12648.1
TBC1D10B, CCDC70, SAP30BP -> Complex 12649.1
BCLAF3, CD8A, UBE2A, UBE2B, ANKDD1A, TASOR2, SLF2, SMC5, EID3, SIMC1, NSMCE1, ESAM, ZNF597, NSMCE2, NSMCE3, SMC6, MPHOSPH8, SLF1, RAD18, NSMCE4A -> Complex 12650.1
ELAVL2, ELAVL3, SETD7, TWIST2, DAZL -> Complex 12651.1
CABP2, CABP1, ASB1 -> Complex 12652.1
RAB3GAP1, USP20 -> Complex 12653.1
NDUFC1, MT-ND3, NDUFV3, FAM185A -> Complex 12654.1
HUNK, OSGIN1, RPS6KA6 -> Complex 12655.1
UBE4B, OR7A5, GADL1, SLC25A42, UBL7 -> Complex 12656.1
SPAG6, CASP4, CASP5, SGIP1 -> Complex 12657.1
VPS37C, HRAS, ANXA6, HOXB5, RRAS, SRC, GAP43, PTPRG, GNAQ, RAP2B, CXADR, CXCL6, CNTN1, EFR3A, ERICH5, GJB7, GPRIN1, ZDHHC23, SLC25A41, CCNYL1, CCNY, SVIP, C12orf75, UBTD2, SMPDL3B, AIDA, C1orf21, GLIPR2, DUSP22, PAG1, PROCR, EFR3B -> Complex 12658.1
PLEKHN1, ARMH3, RTTN, OPALIN, VSIR -> Complex 12659.1
RNF13, KLRC3, HPSE2, RNF167 -> Complex 12660.1
TNFRSF17, OTULINL -> Complex 12661.1
ROCK2, ROCK1, TAGAP, SPRTN -> Complex 12662.1
CASTOR2, CASTOR1, ZC2HC1A, PLAAT4 -> Complex 12663.1
MRAS, MBL2, PKLR, SRD5A2, RASL11A -> Complex 12664.1
PRDX1, PRDX4 -> Complex 12665.1
PRDX3, PRDX2, PRDX1, PRDX4, KRTAP13-2 -> Complex 12666.1
ROCK2, ROCK1, TAGAP -> Complex 12667.1
TP53I11, LAT, ATP9B, TSPAN8, TRAM2, ZDHHC20, SLC30A3 -> Complex 12668.1
TSPY3, TSPY8 -> Complex 12669.1
ZBBX, RAB15, KIAA0232 -> Complex 12670.1
SCHIP1, MTMR2, MTMR12 -> Complex 12671.1
ELP1, PLEKHN1, FAM219B, ELP2, KTI12, ELP3 -> Complex 12672.1
ZNF320, ZNF18 -> Complex 12673.1
CYP1A1, CPOX, HPCAL1, MGLL, PTBP2 -> Complex 12674.1
RFPL2, WDR73, ZNF410 -> Complex 12675.1
KANSL1L, PHF20L1, C9JHY2, MSL1, KANSL1, MSL3, MCRS1, PHF20, PUS7L, KAT8, KANSL2, MSL2, DUS2, KANSL3 -> Complex 12676.1
UMODL1, RAPGEF6, RAPGEF2 -> Complex 12677.1
CD68, NPC2, USP30, SAAL1, TMEM147, TMEM222, PACC1, NANS -> Complex 12678.1
C16orf96, NKX2-5, GRB2, GAREM2, SPATA2L, THEMIS, OR6Q1, GAREM1, CYLD, GLS2, SPATA2 -> Complex 12679.1
TBKBP1, BCL10, CXCL1, CXCL2, CXCL3, TRAF2, BIRC3, BIRC2, IKBKE, TANK, AZI2, DIABLO, TBK1 -> Complex 12680.1
